MONOMER-12968 (cpd27471) in ModelSEED biochemistry

Synonyms: Nsp12; an [Equine arteritis virus non-structural protein 12]

MetaCyc MONOMER-12968

Formed in:
- MONOMER-12959 <=> MONOMER-12961 + MONOMER-12962 + MONOMER-12963 + MONOMER-12964 + MONOMER-12965 + MONOMER-12966 + MONOMER-12967 + MONOMER-12968 (rxn18085, EC 3.4.21.114)
- MONOMER-12960 <=> MONOMER-12965 + MONOMER-12966 + MONOMER-12967 + MONOMER-12968 (rxn25086, EC 3.4.21.114)
- H2O + MONOMER-12959 <=> MONOMER-12961 + MONOMER-12962 + MONOMER-12963 + MONOMER-12964 + MONOMER-12965 + MONOMER-12966 + MONOMER-12967 + MONOMER-12968 (rxn42759, EC 3.4.21.114)
- H2O + MONOMER-12960 <=> MONOMER-12965 + MONOMER-12966 + MONOMER-12967 + MONOMER-12968 (rxn48278)